Possible Homo sapiens genes, matched automatically to the figure's text: CARD11, CARD14, MTOR, MALT1, CARMIL2

Caption: The CBM complex controls T cell signaling by the mammalian target of rapamycin (mTOR), nuclear factor kappa B (NF-κB), and c-Jun N-terminal kinase activation (JNK). The T cell receptor leads to the transportation of glutamine, initiating the mTOR pathway
Paper: Inborn Errors of Immunity Presenting with Early-Onset Severe Atopy. Nipat Chuleerarux, et al. Medicina (Kaunas). 2025 Jan;61(1). PMC11767231, F1
Pathway figure: CBM complex controls T cell signaling by the mammalian target of rapamycin (mTOR), nuclear factor kappa B (NFKB), and c-Jun N-terminal kinase activation (JNK)
